LRIT1
Organism: Homo sapiens
Protein name: Leucine-rich repeat, immunoglobulin-like domain and transmembrane domain-containing protein 1

Receptors in cell-cell communication lists:
FCRL1 (Fc receptor-like protein 1): listed by Cellinker (via LIANA), NicheNet v2
SIGLEC6 (Sialic acid-binding Ig-like lectin 6): listed by Cellinker (via LIANA), NicheNet v2